Enzyme class EC 3.9.-.-: Hydrolases > Acting on phosphorus-nitrogen bonds

Members:

- EC 3.9.1.-: Acting on phosphorus-nitrogen bonds
